bis(2-ethylhexyl) 2,3,4,5-tetrabromophthalate
Gallus gallus, Comparative Toxicogenomics Database, MeSH C576262

Bis(2-ethylhexyl) 2,3,4,5-tetrabromophthalate results in increased expression of mRNA:
- ALAS1, CYP1A4, CYP3A7, IL16, PDK4 (PMID 30133003)

Bis(2-ethylhexyl) 2,3,4,5-tetrabromophthalate results in increased expression of protein:
- CYP1A4 (PMID 30133003)

Bis(2-ethylhexyl) 2,3,4,5-tetrabromophthalate results in decreased expression of mRNA:
- FGA (PMID 30133003)
